Reaction: acetyl-CoA (MNXM1104266) + L-asparagine (MNXM1107821) = CoA (MNXM727276) + N-alpha-acetyl-L-asparagine (MNXM727529)
Mass and charge balanced.
Compounds:
- acetyl-CoA (MNXM1104266; chebi:57288), C23H34N7O17P3S, charge -4, SMILES CC(=O)SCCNC(=O)CCNC(=O)[C@H](O)C(C)(C)COP(=O)([O-])OP(=O)([O-])OC[C@H]1O[C@@H](N2C=NC3=C2N=CN=C3N)[C@H](O)[C@@H]1OP(=O)([O-])[O-]
- L-asparagine (MNXM1107821; chebi:58048), C4H8N2O3, charge 0, SMILES NC(=O)C[C@H]([NH3+])C(=O)[O-]
- CoA (MNXM727276; chebi:57287), C21H32N7O16P3S, charge -4, SMILES CC(C)(COP(=O)([O-])OP(=O)([O-])OC[C@H]1O[C@@H](N2C=NC3=C2N=CN=C3N)[C@H](O)[C@@H]1OP(=O)([O-])[O-])[C@@H](O)C(=O)NCCC(=O)NCCS
- N-alpha-acetyl-L-asparagine (MNXM727529; chebi:139582), C6H10N2O4, charge 0, SMILES CC(=O)N[C@@H](CC(N)=O)C(=O)O

The same reaction in each source database:
- BiGG: Coenzyme A + H+ + N-acetyl-L-asparagine = Acetyl-CoA + L-Asparagine
- VMH: Acetyl-CoA + L-asparagine => h + Coenzyme A + N-acetyl-L-asparagine

Names: RE2032

Source identifiers: BiGG RE2032M, VMH RE2032M
MetaNetX MNXR103593
